# Lindane (USP/INN)
KEGG drug D00360
Also called: Kwell (TN)

Properties
Formula: C6H6Cl6
Exact mass: 287.8601
Mol weight: 290.8298

Efficacy
Pediculicide, Scabicide

Diseases
Head lice infestation
Crab lice infestation

Classification
Anatomical Therapeutic Chemical (ATC) classification > P ANTIPARASITIC PRODUCTS, INSECTICIDES AND REPELLENTS > P03 ECTOPARASITICIDES, INCL. SCABICIDES, INSECTICIDES AND REPELLENTS > P03A ECTOPARASITICIDES, INCL. SCABICIDES > P03AB Chlorine containing products > P03AB02 Lindane
USP drug classification > Dermatological Agents > Pediculicides/Scabicides > Lindane

Comment
Chlorine compound
Same as: C07075
ATC code: P03AB02

Cross-references
CAS: 58-89-9
PubChem: 7847426
ChEBI: 32888
LigandBox: D00360
NIKKAJI: J5.144F
